Atad3a (MGI:MGI:1919214)
Organism: Mus musculus
Type: Gene Ontology causal activity model

Other statements:
- Atad3a (located in mitochondrial inner membrane) [high throughput direct assay: PMID 12865426]
- Atad3a (located in mitochondrion (part of brain)) [high throughput direct assay: PMID 14651853]
- Atad3a (located in mitochondrion (part of heart)) [high throughput direct assay: PMID 14651853]
- Atad3a (located in mitochondrion (part of liver)) [high throughput direct assay: PMID 14651853]
- Atad3a (located in mitochondrion (part of metanephros)) [high throughput direct assay: PMID 14651853]
- Atad3a (located in mitochondrion) [high throughput direct assay: PMID 18614015]